Left side:
- 1-(9Z,12Z)-octadecadienoyl-sn-glycero-3-phosphocholine [1-linoleoyl-sn-glycero-3-phosphocholine]: CHEBI:28733; formula C26H50NO7P, charge 0; SMILES CCCCC/C=C\C/C=C\CCCCCCCC(=O)OC[C@@H](O)COP(=O)([O-])OCC[N+](C)(C)C
- H2O [water]: CHEBI:15377; formula H2O, charge 0; SMILES O
Right side:
- 1-(9Z,12Z)-octadecadienoyl-sn-glycero-3-phosphate [1-linoleoyl-sn-glycero-3-phosphate(2−)]: CHEBI:74547; formula C21H37O7P, charge -2; SMILES CCCCC/C=C\C/C=C\CCCCCCCC(=O)OC[C@@H](O)COP(=O)([O-])[O-]
- choline: CHEBI:15354; formula C5H14NO, charge 1; SMILES C[N+](C)(C)CCO
- H(+) [hydron]: CHEBI:15378; formula H, charge 1; SMILES [H+]
Reaction SMILES (left to right): CCCCC/C=C\C/C=C\CCCCCCCC(=O)OC[C@@H](O)COP(=O)([O-])OCC[N+](C)(C)C.[H]O[H]>>CCCCC/C=C\C/C=C\CCCCCCCC(=O)OC[C@@H](O)COP(=O)([O-])[O-].C[N+](C)(C)CCO.[H+]
Status: approved, chemically balanced.

Enzymes curated in Swiss-Prot (4 proteins, 4 organisms):
- Homo sapiens (Human): ENPP2, Autotaxin (Q13822; physiological direction left-to-right; experimental; PMID:12176993)
- Rattus norvegicus (Rat): Enpp2, Autotaxin (Q64610; physiological direction left-to-right; experimental; PMID:12176993)
- Bos taurus (Bovine): ENPP2, Autotaxin (A1A4K5; physiological direction left-to-right; by similarity)
- Mus musculus (Mouse): Enpp2, Autotaxin (Q9R1E6; physiological direction left-to-right; by similarity)

Literature: PMID:12176993

These participants make up RHEA:41135: 1-(9Z,12Z)-octadecadienoyl-sn-glycero-3-phosphocholine + H2O = 1-(9Z,12Z)-octadecadienoyl-sn-glycero-3-phosphate + choline + H(+)
Specific form of: a 1-acyl-sn-glycero-3-phosphocholine + H2O = a 1-acyl-sn-glycero-3-phosphate + choline + H(+) (RHEA:38995)
